Transcription factor MafB (gene MAFB, UniProt Q9Y5Q3, HMDBP13588); also called Maf-B, V-maf musculoaponeurotic fibrosarcoma oncogene homolog B

Organism: Homo sapiens
Specific function: Acts as a transcriptional activator or repressor (PubMed:27181683). Plays a pivotal role in regulating lineage-specific hematopoiesis by repressing ETS1-mediated transcription of erythroid-specific genes in myeloid cells. Required for monocytic, macrophage, osteoclast, podocyte and islet beta cell differentiation. Involved in renal tubule survival and F4/80 maturation. Activates the insulin and glucagon promoters. Together with PAX6, transactivates weakly the glucagon gene promoter through the G1 element. SUMO modification controls its transcriptional activity and ability to specify macrophage fate. Binds element G1 on the glucagon promoter (By similarity). Involved either as an oncogene or as a tumor suppressor, depending on the cell context. Required for the transcriptional activation of HOXB3 in the rhombomere r5 in the hindbrain (By similarity).
Domains: bZIP_Maf (PF03131), Maf_N (PF08383)

Associated metabolites
Glucagon

Pathways
Parathyroid hormone synthesis, secretion and action (map04928)

Gene Ontology
Biological process: thymus development; negative regulation of osteoclast differentiation; T cell differentiation in thymus; inner ear morphogenesis; regulation of transcription from RNA polymerase II promoter; rhombomere 6 development; sensory organ development; segment specification; fat cell differentiation; rhombomere 5 development; regulation of myeloid cell differentiation; negative regulation of erythrocyte differentiation; brain segmentation; abducens nerve formation; regulation of transcription, DNA-dependent; respiratory gaseous exchange; positive regulation of transcription, DNA-dependent
Cellular component: chromatin; transcription factor complex; nucleus
Molecular function: identical protein binding; DNA-binding transcription activator activity, RNA polymerase II-specific; DNA-binding transcription factor activity, RNA polymerase II-specific; protein-containing complex binding; transcription factor binding; RNA polymerase II core promoter proximal region sequence-specific DNA binding; sequence-specific DNA binding

References
PMID 14702039, PMID 15489334, PMID 11780052, PMID 19143053, PMID 10444328, PMID 15135046, PMID 15963504, PMID 18042454, PMID 22387013